MNXR204698: reaction in the MetaNetX namespace

Reaction: PMF [side 1] + estrone 3-O-(beta-D-glucuronate) [side 1] = PMF [side 2] + estrone 3-O-(beta-D-glucuronate) [side 2]
Mass and charge balanced. Transport between compartments.

The same reaction in each source database:
- VMH ESTRONEGLCt2: h [extracellular] + estrone 3-glucosiduronic acid [extracellular] => h [cytosol] + estrone 3-glucosiduronic acid [cytosol]
- VMH ESTRONEGLCt2pp: h [periplasm] + estrone 3-glucosiduronic acid [periplasm] => h [cytosol] + estrone 3-glucosiduronic acid [cytosol]
